SynGO synapse annotation of hts
GO-CAM causal activity model. Organism: Drosophila melanogaster.
Rationale: Fig.1: "Hts-M is present pre- and postsynaptically at the Drosophila NMJ" - "Staining is present in the presynaptic motor axons, throughout the postsynaptic muscle and is also concentrated within the postsynaptic muscle membrane folds, termed the subsynaptic reticulum (SSR), that surround the NMJ (Figure 1C).". Experimental description: "We show that Drosophila Hts/Adducin is enriched both pre- and postsynaptically at the NMJ"

Annotated activities:
1. activity of hts [confocal microscopy, immunodetection assay: PMID 21435557]
   occurs in: presynapse [PMID 21435557]

Gene products: hts